Reaction: genistein = (2S)-naringenin
Not balanced or not checked.
Compounds:
- genistein (MNXM1476; chebi:74224), C15H9O5, charge -1, SMILES O=C1C(C2=CC=C(O)C=C2)=COC2=C1C(O)=CC([O-])=C2
- (2S)-naringenin (MNXM738152; chebi:17846), C15H12O5, charge 0, SMILES O=C1C[C@@H](C2=CC=C(O)C=C2)OC2=CC(O)=CC(O)=C12

The same reaction in each source database:
- KEGG: Naringenin <=> Genistein
- ModelSEED: Naringenin = 3 H+ + Genistein

Names: R06553

Source identifiers: KEGG R06553, ModelSEED rxn04408
MetaNetX MNXR143578
